RNF114 (Homo sapiens): relations recorded in Comparative Toxicogenomics Database
Gene-to-gene relations here were derived automatically, often by joining two papers through a shared chemical. They need not mean that one gene acts on the other.

RNF114 has its expression controlled by FGF2 [PMID 37664457]; INS [PMID 28628672].
RNF114 is affected by 17beta-estradiol [PMID 19698761]; 3-isobutyl-1-methyl-7H-xanthine [PMID 28628672]; Lactic Acid [PMID 30851411]; N(alpha)-methyl-L-tryptophan [PMID 31054353]; Selenium [PMID 19244175]; afimoxifene [PMID 19698761]; aristolochic acid A [PMID 33212167]; benzo[a]pyrene [PMID 27901495]; benzo[a]pyrene diol epoxide I [PMID 20382639]; bisphenol F [PMID 28628672]; cisplatin [PMID 27392435]; copper(II) sulfate [PMID 19549813]; crocidolite asbestos [PMID 29523930]; cylindrospermopsin [PMID 24921660]; dexamethasone [PMID 28628672]; doxorubicin [PMID 29803840]; ethyl methanesulfonate [PMID 23649840]; hydrogen peroxide [PMID 20044591]; indometacin [PMID 28628672]; menadione [PMID 20044591]; methotrexate [PMID 24657277]; methyl methanesulfonate [PMID 23649840]; methylarsonous acid [PMID 23487506]; methylmercury chloride [PMID 28001369]; paracetamol [PMID 21420995].
RNF114 is affected by sunitinib [PMID 31533062]; trichostatin A [PMID 28542535]; valproic acid [PMID 23179753, 29154799]; zoledronic acid [PMID 20977926].